Caption: Schematic representation of maternal chromium restriction on the insulin signaling pathway and β-catenin-dependent Wnt pathway. In the Wnt pathway, maternal chromium restriction activates offspring liver β-catenin through Wnt, resulting β-catenin enters the nucleus. In nucleus, β-catenin binds to T cell factor/lymphoid enhancer factor (TCF/LEF) to activate target genes. In the insulin signaling pathway, maternal chromium restriction inhibits insulin receptor substrate (IRS)/phosphatidylinositol 3-kinase (PI3K)/Akt/protein kinase B (PKB) signaling pathway, enhancing the expression of G6PC and PEPCK to increase hepatic glucose production. Black arrows show the interaction of genes. T–bars show the inhibition of genes. Red arrows show upregulation of genes. Green arrows show downregulation of genes. SOCS: suppressor of cytokine signaling; Akt: thymoma viral proto-oncogene; IRS: insulin receptor substrate; PI3K: phosphatidylinositol 3-kinase; TCF/LEF: transcription factor/lymphoid enhancer factor; FOXO1: forkhead box O1; G6PC: glucose-6-phosphatase, catalytic; GLUT2: glucose transporter 2; PTP1B: protein tyrosine phosphatase, non-receptor type 1.
Paper: Maternal Chromium Restriction Leads to Glucose Metabolism Imbalance in Mice Offspring through Insulin Signaling and Wnt Signaling Pathways. Qian Zhang, et al. Int J Mol Sci. 2016 Oct;17(10):1767. PMC5085791, F6
Pathway figure: Maternal chromium restriction on the insulin signaling pathway and Beta-catenin-dependent Wnt pathway
